sorgoleone biosynthesis

Source: MetaCyc pathway diagram

Processes:
1. palmitoyl-CoA + 2 a ferrocytochrome b5 + 2 H+ + O2 => 2 H2O + 2 a ferricytochrome b5 + palmitoleoyl-CoA
   catalysed by: acyl-CoA 9-desaturase; stearoyl-CoA 9-desaturase [endoplasmic reticulum membrane]; acyl-CoA 9-desaturase 1 [endoplasmic reticulum membrane]
2. 2 H+ + palmitoleoyl-CoA + 2 a ferrocytochrome b5 + O2 => (9Z,12Z)-hexadeca-9,12-dienoyl-CoA + 2 H2O + 2 a ferricytochrome b5
   catalysed by: Sb04g029900
3. (9Z,12Z)-hexadeca-9,12-dienoyl-CoA + 2 H+ + 2 a ferrocytochrome b5 + O2 => (9Z,12Z,15Z)-hexadeca-9,12,15-trienoyl-CoA + 2 a ferricytochrome b5 + 2 H2O
   catalysed by: Sb05g000390
4. 3 malonyl-CoA + (9Z,12Z,15Z)-hexadeca-9,12,15-trienoyl-CoA + 3 H+ => 5-pentadecatrienyl resorcinol + 4 CO2 + 4 coenzyme A
   catalysed by: 5-pentadecatrienylresorcinol synthase
5. 5-pentadecatrienyl resorcinol + SAM => H+ + SAH + 5-pentadecatrienyl resorcinol-3-methyl ether
   catalysed by: 5-n-alk(en)ylresorcinol O-methyltransferase
6. A(H2) + O2 + 5-pentadecatrienyl resorcinol-3-methyl ether => H2O + dihydrosorgoleone + A
7. dihydrosorgoleone + O2 => sorgoleone + H2O + H+
8. a methylated methyl donor + dihydrosorgoleone => a demethylated methyl donor + methoxydihydrosorgoleone

Identifier: PWY-5987
